Reaction class: C1z-C8y:C8y-*:C1x+C2x+C2y-C1x+C8x+C8y; C5x-C8y:*-*:C2x+C2y+O5x-C8x+C8y+O1a; C8y-C8x:C1z-*:C8y+C8y-C8y+C8y
KEGG reaction class RC02285 (atom-type changes at the reaction centre, the different atoms and the matched atoms)

Substrate-product pairs
(R)-Reticuline / Salutaridine
(S)-Autumnaline / Isoandrocymbine

Reactions
(R)-Reticuline + [Reduced NADPH---hemoprotein reductase] + Oxygen <=> Salutaridine + [Oxidized NADPH---hemoprotein reductase] + 2 H2O (R04696)
(S)-Autumnaline + NADPH + Oxygen + H+ <=> Isoandrocymbine + NADP+ + 2 H2O (R08448)

Pathways
Isoquinoline alkaloid biosynthesis (rn00950)
Metabolic pathways (rn01100)
Biosynthesis of secondary metabolites (rn01110)

Orthologs
salutaridine synthase [EC:1.14.19.67] (K13391)
